Equation: (1R,2R)-1,2-dihydrobenzene-1,2-diol + NADP(+) = catechol + NADPH + H(+)
Left side:
- (1R,2R)-1,2-dihydrobenzene-1,2-diol [(1R,2R)-cyclohexa-3,5-diene-1,2-diol]: CHEBI:10702; formula C6H8O2, charge 0; SMILES O[C@@H]1C=CC=C[C@H]1O
- NADP(+) [NADP(3−)]: CHEBI:58349; formula C21H25N7O17P3, charge -3; SMILES NC(=O)c1ccc[n+]([C@@H]2O[C@H](COP(=O)([O-])OP(=O)([O-])OC[C@H]3O[C@@H](n4cnc5c(N)ncnc54)[C@H](OP(=O)([O-])[O-])[C@@H]3O)[C@@H](O)[C@H]2O)c1
Right side:
- catechol: CHEBI:18135; formula C6H6O2, charge 0; SMILES Oc1ccccc1O
- NADPH [NADPH(4−)]: CHEBI:57783; formula C21H26N7O17P3, charge -4; SMILES NC(=O)C1=CN([C@@H]2O[C@H](COP(=O)([O-])OP(=O)([O-])OC[C@H]3O[C@@H](n4cnc5c(N)ncnc54)[C@H](OP(=O)([O-])[O-])[C@@H]3O)[C@@H](O)[C@H]2O)C=CC1
- H(+) [hydron]: CHEBI:15378; formula H, charge 1; SMILES [H+]
Reaction SMILES (left to right): O[C@@H]1C=CC=C[C@H]1O.NC(=O)C1=CC=C[N+]([C@@H]2O[C@H](COP(=O)([O-])OP(=O)([O-])OC[C@H]3O[C@@H](N4C=NC5=C4N=CN=C5N)[C@H](OP(=O)([O-])[O-])[C@@H]3O)[C@@H](O)[C@H]2O)=C1>>OC1=C(O)C=CC=C1.NC(=O)C1=CN([C@@H]2O[C@H](COP(=O)([O-])OP(=O)([O-])OC[C@H]3O[C@@H](N4C=NC5=C4N=CN=C5N)[C@H](OP(=O)([O-])[O-])[C@@H]3O)[C@@H](O)[C@H]2O)C=CC1.[H+]
Status: approved, chemically balanced.

Enzymes curated in Swiss-Prot (17 proteins, 12 organisms):
- Canis lupus familiaris (Dog) (Canis familiaris): DHDH (Q9TV68; experimental; PMID:7852295)
- Homo sapiens (Human): AKR1C2 (P52895; experimental; PMID:8573067); AKR1C1 (Q04828; experimental; PMID:8486699, PMID:8573067); DHDH (Q9UQ10; by similarity)
- Macaca fuscata fuscata (Japanese macaque): DHDH (Q7JK39; experimental; PMID:10477285); AKR1C1 (Q95JH6; by similarity)
- Sus scrofa (Pig): DHDH (Q9TV69; experimental; PMID:2018468)
- Bos taurus (Bovine): DHDH (Q148L6; by similarity)
- Danio rerio (Zebrafish) (Brachydanio rerio): dhdh (Q642M9; by similarity)
- Macaca fascicularis (Crab-eating macaque) (Cynomolgus monkey): AKR1C1 (Q95JH7; by similarity); DHDH (Q9TQS6; by similarity)
- Mus musculus (Mouse): Dhdh (Q9DBB8; by similarity)
- Oryctolagus cuniculus (Rabbit): DHDH (Q9TV70; by similarity)
- Pongo abelii (Sumatran orangutan) (Pongo pygmaeus abelii): DHDH (Q5R5J5; by similarity); AKR1C1 (Q5REQ0; by similarity)
- Xenopus laevis (African clawed frog): dhdh (Q6DKE0; by similarity)
- Xenopus tropicalis (Western clawed frog) (Silurana tropicalis): dhdh (Q6DF30; by similarity)

Literature: PMID:13651190, PMID:7766669

Enzyme classification: EC 1.3.1.20, trans-1,2-dihydrobenzene-1,2-diol dehydrogenase
Gene Ontology function: GO:0047115 trans-1,2-dihydrobenzene-1,2-diol dehydrogenase activity
Cross-references: MetaCyc 1.3.1.20-RXN; KEGG R00814
Rhea entry RHEA:16729.
